Variant: PAK3 mutation
KEGG variant 5063v1, Homo sapiens
Type: Loss of function
Gene: PAK3  serine/threonine-protein kinase PAK 3 isoform d

Variations
  mutations; OmimVar: 300142

Networks
  IgSF CAM signaling (nt06546)

Diseases
  X-linked intellectual developmental disorder (H00480)

References
  Allen KM et al. PAK3 mutation in nonsyndromic X-linked mental retardation. Nat Genet 20:25-30 (1998) PMID:9731525
